dodecan-1-ol + reduced [NADPH--hemoprotein reductase] + O2 = 1,3-dodecanediol + oxidized [NADPH--hemoprotein reductase] + H2O + H(+)
Rhea reaction RHEA:76771

Left side:
- dodecan-1-ol: CHEBI:28878; formula C12H26O, charge 0; SMILES CCCCCCCCCCCCO
- reduced [NADPH--hemoprotein reductase]: GENERIC:11964; reactive part FMNH2 (CHEBI:57618)
- O2 [dioxygen]: CHEBI:15379; formula O2, charge 0; SMILES O=O
Right side:
- 1,3-dodecanediol: CHEBI:195421; formula C12H26O2, charge 0; SMILES CCCCCCCCCC(O)CCO
- oxidized [NADPH--hemoprotein reductase]: GENERIC:11965; reactive part FMN (CHEBI:58210)
- H2O [water]: CHEBI:15377; formula H2O, charge 0; SMILES O
- H(+) [hydron]: CHEBI:15378; formula H, charge 1; SMILES [H+]
Reaction SMILES (left to right): CCCCCCCCCCCCO.CC1=C(C)C=C2C(=C1)NC1=C(NC(=O)NC1=O)N2C[C@H](O)[C@H](O)[C@H](O)COP(=O)([O-])[O-].O=O>>CCCCCCCCCC(O)CCO.CC1=C(C)C=C2C(=C1)/N=C1/C(=O)[N-]C(=O)N=C1N2C[C@H](O)[C@H](O)[C@H](O)COP(=O)([O-])[O-].[H]O[H].[H+]
Status: approved, chemically balanced.

Enzymes curated in Swiss-Prot (1 proteins, 1 organisms):
- Exserohilum turcicum (strain 28A) (Northern leaf blight fungus) (Setosphaeria turcica): CYP505U2, Self-sufficient cytochrome P450 monooxygenase CYP505U2 (R0IGL9; physiological direction left-to-right; experimental; PMID:36607403)

Literature: PMID:36607403
